RHEA:86327: (S)-malyl-CoA + N(6)-[(R)-dihydrolipoyl]-L-lysyl-[protein] = N(6)-[(R)-S(8)-((S)-malyl)dihydrolipoyl]-L-lysyl-[protein] + CoA

Left side:
- (S)-malyl-CoA [(3S)-3-carboxy-3-hydroxypropanoyl-CoA(5−)]: CHEBI:57317; formula C25H35N7O20P3S, charge -5; SMILES CC(C)(COP(=O)([O-])OP(=O)([O-])OC[C@H]1O[C@@H](n2cnc3c(N)ncnc32)[C@H](O)[C@@H]1OP(=O)([O-])[O-])[C@@H](O)C(=O)NCCC(=O)NCCSC(=O)C[C@H](O)C(=O)[O-]
- N(6)-[(R)-dihydrolipoyl]-L-lysyl-[protein]: GENERIC:10475; reactive part N(6)-[(R)-dihydrolipoyl]-L-lysine residue (CHEBI:83100)
Right side:
- N(6)-[(R)-S(8)-((S)-malyl)dihydrolipoyl]-L-lysyl-[protein]: GENERIC:20774; reactive part N(6)-[(R)-S(8)-((S)-malyl)dihydrolipoyl]-L-lysine residue (CHEBI:235520)
- CoA [coenzyme A(4−)]: CHEBI:57287; formula C21H32N7O16P3S, charge -4; SMILES CC(C)(COP(=O)([O-])OP(=O)([O-])OC[C@H]1O[C@@H](n2cnc3c(N)ncnc32)[C@H](O)[C@@H]1OP(=O)([O-])[O-])[C@@H](O)C(=O)NCCC(=O)NCCS
Reaction SMILES (left to right): CC(C)(COP(=O)([O-])OP(=O)([O-])OC[C@H]1O[C@@H](N2C=NC3=C2N=CN=C3N)[C@H](O)[C@@H]1OP(=O)([O-])[O-])[C@@H](O)C(=O)NCCC(=O)NCCSC(=O)C[C@H](O)C(=O)[O-].*N[C@@H](CCCCNC(=O)CCCC[C@@H](S)CCS)C(*)=O>>*N[C@@H](CCCCNC(=O)CCCC[C@@H](S)CCSC(=O)C[C@H](O)C(=O)[O-])C(*)=O.CC(C)(COP(=O)([O-])OP(=O)([O-])OC[C@H]1O[C@@H](N2C=NC3=C2N=CN=C3N)[C@H](O)[C@@H]1OP(=O)([O-])[O-])[C@@H](O)C(=O)NCCC(=O)NCCS
Status: approved, chemically balanced.
Comment: RHEA:86327 part of RHEA:86299

Literature: PMID:40108300, PMID:6381479
